CDH23
Type: protein
Organism: Homo sapiens
Identifier: Q9H251
Protein name: Cadherin-23

Targets:
- CDH23 up-regulates the activity of CTNNB1 by binding. PMID 21255999
- CDH23 is a component of TIP-LINK complex (complex). PMID 23217710